# DOCK1+ELMO3
Organism: Homo sapiens
Identifier: complex of Q14185_Q96BJ8

Regulation collected from pathway and interaction resources:
- Signalling regulators without a cited paper, each activates DOCK1+ELMO3: RHOG [KEGG-MEDICUS]

Intercellular roles and location: intracellular